OR2M4 (olfactory receptor, family 2, subfamily M, member 4)
Signalling relations curated in SPIKE. Organism: Homo sapiens.

- Member of: Olfactory receptors-F2 (family)